A KEGG ortholog group

Pathways
* Hedgehog signaling pathway (map04340)
* Hedgehog signaling pathway - fly (map04341)

Diseases
* Nivelon-Nivelon-Mabille syndrome (H02479)

This ortholog is protein-cysteine N-palmitoyltransferase HHAT.
KEGG ortholog K24678
Symbol: HHAT
EC: 2.3.1.-

Genes in model organisms
* Homo sapiens (human): HHAT
* Mus musculus (house mouse): Hhat
* Drosophila melanogaster (fruit fly): rasp
* Caenorhabditis elegans (nematode): hhat-2, hhat-1
* Rattus norvegicus (rat): Hhat
* Danio rerio (zebrafish): hhat

Cross-references
* TC: 2.A.50.1.3 2.A.50.1.4 2.A.50.1.5

References
* Kawakami Y et al. Isolation of a new melanoma antigen, MART-2, containing a mutated epitope recognized by autologous tumor-infiltrating T lymphocytes. J Immunol 166:2871-7 (2001) doi:10.4049/jimmunol.166.4.2871
